Organism: Homo sapiens
Location: Cell membrane; Multi-pass membrane protein
General function: Involved in G-protein coupled receptor protein signaling pathway
Specific function: Receptor for chemokine SCYA25/TECK. Subsequently transduces a signal by increasing the intracellular calcium ions level. Alternative coreceptor with CD4 for HIV-1 infection
Domains: 7tm_1 (PF00001)

Associated metabolites
Calcium

Gene Ontology
Component: membrane part; intrinsic to membrane; integral to membrane; cell part
Function: receptor activity; peptide receptor activity; peptide receptor activity, g-protein coupled; g-protein chemoattractant receptor activity; chemokine receptor activity; c-c chemokine receptor activity; molecular transducer activity; signal transducer activity
Process: signaling pathway; cell surface receptor linked signaling pathway; g-protein coupled receptor protein signaling pathway; signaling

References
PMID 15489334, PMID 10229797, PMID 10640743

Protein: C-C chemokine receptor type 9 (gene CCR9, UniProt P51686, HMDBP07580, locus 3p21.3); also called C-C CKR-9, CC-CKR-9, CCR-9, CDw199 antigen, G-protein coupled receptor 28, GPR-9-6